prkcda (ZFIN:ZDB-GENE-030131-6503)
Organism: Danio rerio
Type: Gene Ontology causal activity model

Other statements:
- prkcda (located in immunological synapse) [direct assay: PMID 30408601]